ATP6V1G2: pathway-derived functional interactions
Reactome functional interaction network. Organism: Homo sapiens.

ATP6V1G2 is acted on by [activation] CASTOR1, CASTOR2, FLCN, FNIP1, FNIP2, SAMTOR, SESN1, SESN2.
ATP6V1G2 is functionally linked, without direction, to [activation, inhibition] DEPDC5, ITFG2, KICS2, KPTN, MIOS, NPRL2, NPRL3, SEC13, SEH1L, SZT2, WDR24, WDR59.
ATP6V1G2 is functionally linked, without direction, to [same complex, shared input] ATP6AP1, MLST8, MTOR, RHEB, RPTOR, SLC38A9.
ATP6V1G2 is functionally linked, without direction, to [same complex] ATP6V0A1, ATP6V0A2, ATP6V0A4, ATP6V0B, ATP6V0C, ATP6V0D1, ATP6V0D2, ATP6V0E1, ATP6V0E2, ATP6V1A, ATP6V1B1, ATP6V1B2, ATP6V1C1, ATP6V1C2, ATP6V1D, ATP6V1E1, ATP6V1E2, ATP6V1F, ATP6V1H, LAMTOR1, LAMTOR2, LAMTOR3, LAMTOR4, LAMTOR5, RRAGA, RRAGB, RRAGC, RRAGD, TCIRG1.
ATP6V1G2 is inhibited by (-) [inhibition] SH3BP4.